SynGO synapse annotation of Rpl28
GO-CAM causal activity model. Organism: Mus musculus.
Rationale: 14/5/2018 Pim rule: NAS_CPLX_1 rationale: Polyribosomes are present in dendritic spines (PMID:12165474, electron microscopy). RL28 is a generally accepted constituent of the ribosome. No functions of RL28 are known independent from the ribosomal complex. Inference to term 'ribosome (GO:0005840)' part_of 'postsynapse (GO:0098794)' is trivial. C_ref CC: PMID:12165474 (dendritic spine head) P_inf CC: SynGO ID #3164 P_inf CC additional: - Bayes et al.(2012), PMID:23071613, TableS1, prep:psd - Distler et al.(2014), PMID:25211037, Table S1, prep:synapse Complex membership: RL28 protein is a fixed member of the 60S ribosomal subunit complex. - Shown in crystal structure (PMID:25901680, see Fig.1, name: eL28) - GO annotations to 'structural constituent of ribosome' (ISO and IEA). Experimental description: "In-depth protein profiling of the postsynaptic density from mouse hippocampus using data-independent acquisition proteomics."

Annotated activities:
1. activity of Rpl28 [author statement without traceable support: PMID 25211037]
   occurs in: ribosome (part of postsynapse) [PMID 25211037]

Gene products: Rpl28